# Ehhadh, enoyl-CoA, hydratase/3-hydroxyacyl CoA dehydrogenase (Rattus norvegicus)

Lipid-related gene in the LIPID MAPS Proteome Database (LMP012939). Gene ID 171142. UniProt P07896.

Synonyms: 1; Lbp; MEF; Mfe; Pbe; Mfe1; Pbfe; perMFE-1;
Alternate names: peroxisomal bifunctional enzyme; multifunctional enzyme type 1; L-specific bifunctional protein; peroxisomal bifunctional enzyme type 1; enoyl-Coenzyme A, hydratase/3-hydroxyacyl Coenzyme A dehydrogenase;
Map Location: 11q23
EC Number: 4.2.1.17
Summary: enzyme involved in the B-oxidation cycle of peroxisomes [RGD, Feb 2006]
Catalytic Activity: (3S)-3-hydroxyacyl-CoA = trans-2(or 3)-enoyl- CoA + H(2)O.
Catalytic Activity: (3Z)-dodec-3-enoyl-CoA = (2E)-dodec-2-enoyl- CoA.
Catalytic Activity: (S)-3-hydroxyacyl-CoA + NAD(+) = 3-oxoacyl-CoA + NADH.
Enzyme Regulation: Enzyme activity enhanced by acetylation
Pathway: Lipid metabolism; fatty acid beta-oxidation.
Ptm: Acetylated, leading to enhanced enzyme activity. Acetylation is enhanced by up to 80% after treatment either with trichostin A (TCA) or with nicotinamide (NAM) with highest increase on Lys-345. Acetylation and enzyme activity increased by about 1.5% on addition of fatty acids (By similarity)
Similarity: In the C-terminal section; belongs to the 3- hydroxyacyl-CoA dehydrogenase family
Similarity: In the N-terminal section; belongs to the enoyl-CoA hydratase/isomerase family
Subcellular Location: Peroxisome.
Subunit: Monomer
KEGG pathways: beta-Alanine metabolism; beta-Oxidation; Butanoate metabolism; Carbon metabolism; Fatty acid degradation; Fatty acid metabolism; Lysine degradation; Lysine degradation, lysine => saccharopine => acetoacetyl-CoA; Malonate semialdehyde pathway, propanoyl-CoA => Acetyl-CoA; Metabolic pathways; Peroxisome; PPAR signaling pathway; Propanoate metabolism; Tryptophan metabolism; Valine, leucine and isoleucine degradation
GO function: 3-hydroxyacyl-CoA dehydrogenase activity (IDA); coenzyme binding (IEA); dodecenoyl-CoA delta-isomerase activity (IEA); enoyl-CoA hydratase activity (IEA); enzyme binding (IPI)
GO process: fatty acid beta-oxidation (IEA); internal protein amino acid acetylation (ISS)
GO component: cytosol (IDA); mitochondrion (IEA); nucleus (IEA); peroxisome (IDA)
Domains: 3-hydroxyacyl-CoA dehydrogenase, C-terminal; 3-hydroxyacyl-CoA dehydrogenase, NAD binding; 3-hydroxyacyl-CoA dehydrogenase, conserved site; 6-phosphogluconate dehydrogenase, C-terminal-like; ClpP/crotonase-like domain; Crotonase_core_superfam; Dehydrogenase, multihelical; Enoyl-CoA hydratase/isomerase, conserved site; NAD(P)-binding domain